MATN1-AS1 (Homo sapiens): relations recorded in Comparative Toxicogenomics Database

MATN1-AS1 is affected by aristolochic acid A [PMID 33212167]; gold molecular entity [PMID 34973136]; triclosan [PMID 30510588].